MNXR204486: reaction in the MetaNetX namespace

Reaction: S-adenosyl-L-homocysteine + D-glucuronate + cerivastatin-M22 + H(+) = S-adenosyl-L-methionine + cerivastatin-M1-glucuronide
Mass and charge balanced.
Compounds:
- S-adenosyl-L-homocysteine (MNXM1102167; chebi:57856), C14H20N6O5S, charge 0, SMILES NC1=NC=NC2=C1N=CN2[C@@H]1O[C@H](CSCC[C@H]([NH3+])C(=O)[O-])[C@@H](O)[C@H]1O
- D-glucuronate (MNXM1105765; chebi:58720), C6H9O7, charge -1, SMILES O=C([O-])[C@H]1OC(O)[C@H](O)[C@@H](O)[C@@H]1O
- cerivastatin-M22 (MNXM1582203; vmhM:crvsm22), C25H29FNNaO4, charge 0, SMILES CC(C)C1=NC(C(C)C)=C(C=CC2CC([O-])CC(=O)O2)C(C2=CC=C(F)C=C2)=C1CO.[Na+]
- H(+) (MNXM1; mnx:PROTON), H, charge 1, SMILES [H+]
- S-adenosyl-L-methionine (MNXM1363767; chebi:59789), C15H23N6O5S, charge 1, SMILES C[S+](CC[C@H]([NH3+])C(=O)[O-])C[C@H]1O[C@@H](N2C=NC3=C2N=CN=C3N)[C@H](O)[C@@H]1O
- cerivastatin-M1-glucuronide (MNXM1582269; vmhM:cvm1gluc), C30H36FNNaO11, charge -1, SMILES CC(C)C1=NC(C(C)C)=C(COC2OC(C(=O)[O-])C(O)C(O)C2O)C(C2=CC=C(F)C=C2)=C1C=CC(O)CC(O)C(=O)[O-].[Na+]

The same reaction in each source database:
- VMH CRVSM22hc: S-Adenosyl-L-methionine + cerivastatin-M1-glucuronide => S-Adenosyl-L-homocysteine + h + D-glucuronate + cerivastatin-M22
